EC 2.1.3.11: N-succinylornithine carbamoyltransferase (BRENDA)
Reaction: Carbamoyl phosphate + N2-succinyl-L-ornithine = phosphate + N-succinyl-L-citrulline
Class: Transferases > Transferring one-carbon groups > Carboxy- and carbamoyltransferases
Synonyms: ArgF, N-succinyl-L-ornithine transcarbamylase, SOTCase, succinylornithine transcarbamylase
BRENDA pathways: arginine metabolism
MetaCyc pathways: L-arginine biosynthesis III (via N-acetyl-L-citrulline)

Protein:
- Bacteroides fragilis, Xanthomonas campestris [Shi 2007, Sriramoju 2018, Shi 2015]
- argF' (Q8A1E9); Bacteroides fragilis [Shi 2006]

Natural substrates and products:
- Bacteroides fragilis uses N-succinyl-L-ornithine rather than N-acetyl-L-ornithine for de novo arginine biosynthesis; Bacteroides fragilis [Shi 2006]
- carbamoyl phosphate + N2-succinyl-L-ornithine -> phosphate + N-succinyl-L-citrulline; Bacteroides fragilis [Sriramoju 2018, Shi 2015]

Substrates and products:
- no substrate: L-ornithine; Bacteroides fragilis [Shi 2006]
- N-acetyl-L-ornithine + carbamoyl phosphate -> N-acetyl-L-citrulline + phosphate (no substrate for wild-type, but for mutant P90E/T242L); Bacteroides fragilis, Xanthomonas campestris [Shi 2006, Shi 2007]
- N-succinyl-L-ornithine + carbamoyl phosphate -> N-succinyl-L-citrulline + phosphate; Bacteroides fragilis, Xanthomonas campestris [Shi 2006, Shi 2007]

KM:
- 0.0016 mM for N-succinyl-L-ornithine (mutant P90E/T242L, pH 8.3, 25°C); Bacteroides fragilis [Shi 2006]
- 0.0119 mM for N-acetyl-L-ornithine (mutant P90E/T242L, pH 8.3, 25°C); Bacteroides fragilis [Shi 2006]
- 0.195 mM for N-succinyl-L-ornithine (mutant T242L, pH 8.3, 25°C); Bacteroides fragilis [Shi 2006]
- 0.238 mM for N-succinyl-L-ornithine (wild-type, pH 8.3, 25°C); Bacteroides fragilis [Shi 2006]

Specific activity:
- 0.21 µmol/min/mg (mutant E92P of N-acetyl-L-ornithine carbamoyltransferase, pH 8.3, 25°C); Xanthomonas campestris [Shi 2007]
- 29.8 µmol/min/mg (mutant E92A of N-acetyl-L-ornithine carbamoyltransferase, pH 8.3, 25°C); Xanthomonas campestris [Shi 2007]
- 40.5 µmol/min/mg (mutant E92V of N-acetyl-L-ornithine carbamoyltransferase, pH 8.3, 25°C); Xanthomonas campestris [Shi 2007]
- 66.9 µmol/min/mg (mutant E92S, pH 8.3, 25°C); Xanthomonas campestris [Shi 2007]

Variants:
- E92A (site-directed mutagenesi of N-acetyl-L-ornithine carbamoyltransferase, conversion to N-succinly-L-ornithine carbamoyltransferase); Xanthomonas campestris [Shi 2007]
- E92P (site-directed mutagenesi of N-acetyl-L-ornithine carbamoyltransferase, conversion to N-succinly-L-ornithine carbamoyltransferase); Xanthomonas campestris [Shi 2007]
- E92S (site-directed mutagenesi of N-acetyl-L-ornithine carbamoyltransferase, conversion to N-succinly-L-ornithine carbamoyltransferase); Xanthomonas campestris [Shi 2007]
- E92V (site-directed mutagenesi of N-acetyl-L-ornithine carbamoyltransferase, conversion to N-succinly-L-ornithine carbamoyltransferase); Xanthomonas campestris [Shi 2007]
- P90E (conversion of N-succinly-L-ornithine carbamoyltransferase to N-acetyl-L-ornithine carbamoyltransferase); Bacteroides fragilis [Shi 2007]
- P90E/T242L (contrary to wild-type, mutant accepts N-acetyl-L-ornithine as a substrate. Decrease in Km value for N-succinyl-L-ornithine); Bacteroides fragilis [Shi 2006]
- T242L (slight decrease in Km value); Bacteroides fragilis [Shi 2006]

Crystal structure:
- in complex with carbamyl phosphate and N-succinyl-L-norvaline, as well as sulfate and N-succinyl-L-norvaline, diffraction to 2.9 and 2.8 A resolution, respectively; Bacteroides fragilis [Shi 2006]
- mutant P90E, in complex with carbamoyl phosphate and N-acetyl-L-norvaline or N-succinyl-L-norvaline; Bacteroides fragilis [Shi 2007]
- mutants E92P, E92S, E92V, E92A, in complex with carbamoyl phosphate and N-acetyl-L-norvaline or N-succinyl-L-norvaline; Xanthomonas campestris [Shi 2007]

Names used:
- ArgF; Bacteroides fragilis [Shi 2006]
- N-succinyl-L-ornithine transcarbamylase; Bacteroides fragilis [Sriramoju 2018, Shi 2015]
- SOTC; Bacteroides fragilis [Sriramoju 2018]
- SOTCase; Bacteroides fragilis [Shi 2015]

References:
[Shi 2006] Shi, D.; Morizono, H.; Cabrera-Luque, J.; Yu, X.; Roth, L.; Malamy, M.H.; Allewell, N.M.; Tuchman, M. Structure and catalytic mechanism of a novel N-succinyl-L-ornithine transcarbamylase in arginine biosynthesis of Bacteroides fragilis (2006), J. Biol. Chem., 281, 20623-20631.
[Shi 2007] Shi, D.; Yu, X.; Cabrera-Luque, J.; Chen, T.Y.; Roth, L.; Morizono, H.; Allewell, N.M.; Tuchman, M. A single mutation in the active site swaps the substrate specificity of N-acetyl-L-ornithine transcarbamylase and N-succinyl-L-ornithine transcarbamylase (2007), Protein Sci., 16, 1689-1699.
[Sriramoju 2018] Sriramoju, M.K.; Yang, T.J.; Hsu, S.D. Comparative folding analyses of unknotted versus trefoil-knotted ornithine transcarbamylases suggest stabilizing effects of protein knots (2018), Biochem. Biophys. Res. Commun., 503, 822-829 .
[Shi 2015] Shi, D.; Allewell, N.M.; Tuchman, M. From genome to structure and back again a family portrait of the transcarbamylases (2015), Int. J. Mol. Sci., 16, 18836-18864 .